Organism: Rattus norvegicus (Rat)

Sub-pathway: lanosterol from farnesyl diphosphate
Step 1 of 3: Squalene synthase, gene Fdft1, UniProt Q02769, EC 2.5.1.21
  2 (2E,6E)-farnesyl diphosphate + NADPH + H(+) => squalene + 2 diphosphate + NADP(+) [RHEA:32295] PMID:9575210
  2 (2E,6E)-farnesyl diphosphate + NADH + H(+) => squalene + 2 diphosphate + NAD(+) [RHEA:32299]
  presqualene diphosphate + NADH + H(+) => squalene + diphosphate + NAD(+) [RHEA:22228]
  presqualene diphosphate + NADPH + H(+) => squalene + diphosphate + NADP(+) [RHEA:22232] PMID:9575210
  2 (2E,6E)-farnesyl diphosphate => presqualene diphosphate + diphosphate [RHEA:22672]
  Cofactors: Mg(2+)
  Location: Endoplasmic reticulum membrane; Multi-pass membrane protein
  Evidence for the pathway: curator inference
Step 2 of 3: Squalene monooxygenase, gene Sqle, UniProt P52020, EC 1.14.14.17
  squalene + reduced [NADPH--hemoprotein reductase] + O2 = (S)-2,3-epoxysqualene + oxidized [NADPH--hemoprotein reductase] + H2O + H(+) [RHEA:25282] PMID:17112472, PMID:7814369
  Cofactors: FAD
  Regulation: Inhibited by NB-598 ((E)N-ethyl-N-(6,6-dimethyl-2-hepten-4-ynyl)-3-[(3,3'-bi-thiophen-5-yl)methoxy]benzene-methanamine). Contrary to fungal enzymes, the mammalian enzyme is only slightly inhibited by terbinafine.
  Location: Microsome membrane; Peripheral membrane protein. Endoplasmic reticulum membrane; Peripheral membrane protein
  Evidence for the pathway: curator inference (PMID:7814369)
Step 3 of 3: Lanosterol synthase, gene Lss, UniProt P48450, EC 5.4.99.7
  (S)-2,3-epoxysqualene = lanosterol [RHEA:14621] PMID:7568116
  Location: Endoplasmic reticulum membrane; Peripheral membrane protein
  Function: Key enzyme in the cholesterol biosynthesis pathway. Catalyzes the cyclization of (S)-2,3 oxidosqualene to lanosterol, a reaction that forms the sterol nucleus (PubMed:7568116). Through the production of lanosterol may regulate lens protein aggregation and increase transparency (By similarity).

Pathway: lanosterol biosynthesis (terpene metabolism) in Rattus norvegicus (Rat).
